A drug

## Properties
  Formula: C16H15F6N5O. HCl. H2O
  Exact mass: 461.1053
  Mol weight: 461.79

## Efficacy
  Antidiabetic, Dipeptidyl peptidase-4 (DPP-4) inhibitor

## Diseases
  Type 2 diabetes mellitus

## Targets
  DPP4 (CD26)

## Pathways of the targets
  Protein digestion and absorption (hsa04974)

## Class
  Antidiabetic agent
  DG02044  Hypoglycemic agent
  DG01601  DPP-4 inhibitor

This drug is Sitagliptin hydrochloride.
KEGG drug D13055
Also called: Sitagliptin monohydrochloride monohydrate; Brynovin (TN)

## Classification
  Anatomical Therapeutic Chemical (ATC) classification > A ALIMENTARY TRACT AND METABOLISM > A10 DRUGS USED IN DIABETES > A10B BLOOD GLUCOSE LOWERING DRUGS, EXCL. INSULINS > A10BH Dipeptidyl peptidase 4 (DPP-4) inhibitors > A10BH01 Sitagliptin
  Drug groups > Antidiabetic agent > DG02044  Hypoglycemic agent > DG01601  DPP-4 inhibitor > DG00118  Sitagliptin
  Target-based classification of drugs > Peptidases and inhibitors > Serine peptidases > Prolyl oligopeptidase family > DPP4 (CD26)
  New drug approvals in the USA [br08319.html] > New molecular entities and new therapeutic biological products
  New drug approvals in the USA, Europe and Japan [br08328.html] > Approval dates by FDA, EMA and PMDA

## Comment
  ATC code: A10BH01
  Chemical structure group: DG00118
  Product (DG00118): D08516<US> D06645<JP/US> D12294<JP> D13055<US>

## Cross-references
  CAS: 862156-92-1
  PubChem: 505917328
